# (-)-alpha-cedrene synthase
EC 4.2.3.227
Class: Lyases > Carbon-oxygen lyases > Acting on phosphates
Systematic name: (2Z,6E)-farnesyl-diphosphate diphosphate-lyase (cyclizing, (-)-alpha-cedrene-forming)
Also called: EAS3 (gene name); EAS4 (gene name)

Reaction
  (2Z,6E)-farnesyl diphosphate = (-)-alpha-cedrene + diphosphate

Reactions in KEGG
  2-cis,6-trans-Farnesyl diphosphate <=> (-)-alpha-Cedrene + Diphosphate (R13311)

Substrates
  (2Z,6E)-farnesyl diphosphate

Products
  (-)-alpha-cedrene; diphosphate

Comment
  The enzyme occurs in plants. The initial cyclization product is a (7R)-beta-bisabolyl cation. (-)-alpha-Cedrene is one of the major products. Other products are (+)-2-epi-prezizaene (cf. EC 4.2.3.226, (+)-2-epi-prezizaene synthase), small amounts of (+)-beta-curcumene, and other sesquiterpenes with less than 10% yield. The enzyme from Nicotiana tabacum (tobacco) also catalyses the reaction of EC 4.2.3.61, 5-epiaristolochene synthase.

Orthologs
  5-epiaristolochene/(+)-2-epi-prezizaene/(-)-alpha-cedrene synthase (EAS, K15804)

History
  EC 4.2.3.227 created 2024

References
  Noel JP et al. Structural elucidation of cisoid and transoid cyclization pathways of a sesquiterpene synthase using 2-fluorofarnesyl diphosphates. ACS Chem Biol 5:377-92 (2010) PMID:20175559
  Faraldos JA et al. Bisabolyl-derived sesquiterpenes from tobacco 5-epi-aristolochene synthase-catalyzed cyclization of (2Z,6E)-farnesyl diphosphate. J Am Chem Soc 132:4281-9 (2010) PMID:20201526
